Curated chemical-gene interactions, Comparative Toxicogenomics Database
Organism: organism not stated

Effects on cell and tissue processes:
- the compound inhibits the reaction [[tempol co-treated with KCNMA1 protein] results in increased monoatomic ion transport], in HEK293 Cells (PMID 16216988)
- the compound results in increased negative regulation of large conductance calcium-activated potassium channel activity (PMID 32717242)

Compound: iberiotoxin (MeSH C064719)
